2'-phospho-cyclic-ADP-ribose transferase (LOC100036901 protein, cd38, UniProt A1L2N4)

Organism: not recorded

Reactions catalysed:
NADP + Nicotinic acid => Niacinamide + Nicotinic acid adenine dinucleotide phosphate